P2X6
Class: ligand-gated ion channel
Family: P2X receptors
Genes: human P2RX6; mouse P2rx6; rat P2rx6

Ligands:
- Endogenous: ATP (agonist; pEC50 6.0; rat; PMID 12213051)